# Beta-methyl-D-galactoside/galactose ABC transporter complex
Organism: Escherichia coli K-12
Complex Portal accession: CPX-4341
Also called: mglBAC complex; mglABC complex
Assembly: Heteropentamer

High affinity transproter for beta-methyl-D-galactoside and galactose. Member of the ATP-binding cassette (ABC) transporter family, prokaryote-type (PK-type) subfamily.

Properties: ATP-binding cassette (ABC) transporters are integral membrane proteins that actively transport molecules across the lipid membrane against a concentration gradient, using the energy derived from the hydrolysis of ATP. ABC transporters are composed of two transmembrane domains (TMDs) which are the integral membrane proteins and two nucleotide binding domain (NBDs) proteins associated with the TMDs on one side of the membrane. The TMDs form the transport channel and consist of several membrane-spanning alpha-helices. The NBDs bind and hydrolyse ATP. ATP binding induces conformational changes in the NBDs, forcing them into closer contact and forming the characteristic nucleotide sandwich dimer. This then causes a conformational change in the TMDs which results in the opening of the transport channel. The PK-type ABC transporters are importers that require additional periplasmic binding proteins to recruit substrates from the extracellular space and deliver them to the core transporter. Typically each component in PK-type ABC transporters is a separate protein, arising from an individual gene in an operon coding for the complete transporter.

Gene Ontology: ATP binding (GO:0005524); ATPase activity (GO:0016887); galactose transmembrane transporter activity (GO:0005354); methylgalactoside transmembrane transporter activity (GO:0015592); ATP-binding cassette (ABC) transporter complex, substrate-binding subunit-containing (GO:0055052); galactose transmembrane transport (GO:0015757); membrane (GO:0016020)

Components:
- mglA (Galactose/methyl galactoside import ATP-binding protein MglA, UniProt P0AAG8), 2 copies
- mglB (D-galactose/methyl-galactoside binding periplasmic protein MglB, UniProt P0AEE5), 1 copy
- mglC (Galactose/methyl galactoside import permease protein MglC, UniProt P23200), 2 copies

Ligands: Methyl beta-D-galactoside (CHEBI:17540)
EC: 7.5.2.11
Rhea reactions: RHEA:60156
Evidence: biological system reconstruction evidence based on inference from background scientific knowledge used in manual assertion (ECO:0005547)
References: PMID 18634750